Enzyme: acetoacetate---CoA ligase
EC 6.2.1.16
Class: Ligases > Forming carbon-sulfur bonds > Acid-thiol ligases
Systematic name: acetoacetate:CoA ligase (AMP-forming)
Also called: acetoacetyl-CoA synthetase

Reaction
* ATP + acetoacetate + CoA = AMP + diphosphate + acetoacetyl-CoA

Reactions in KEGG
* ATP + Acetoacetate + CoA <=> AMP + Diphosphate + Acetoacetyl-CoA (R01357)

Substrates
* ATP; acetoacetate; CoA

Products
* AMP; diphosphate; acetoacetyl-CoA

Pathways
* Valine, leucine and isoleucine degradation (map00280)
* Butanoate metabolism (map00650)
* Metabolic pathways (map01100)

Comment
* Also acts, more slowly, on L-3-hydroxybutanoate.

Orthologs
* acetoacetyl-CoA synthetase (AACS, acsA, K01907): human AACS

History
* EC 6.2.1.16 created 1984

References
* Fukui T et al. Purification and characterization of acetoacetyl-CoA synthetase from Zoogloea ramigera I-16-M. Eur J Biochem 127:423-8 (1982) PMID:7140777
